Regulation of MSC differentiation enabled by pum2 (D. rerio)
Organism: Danio rerio
Type: Gene Ontology causal activity model
Gene products: pum2

Activities:
1. activity of pum2 [mutant phenotype: PMID 31595981]
   is causally upstream of or within regulation of mesenchymal stem cell differentiation [mutant phenotype: PMID 31595981]